Equation: corticosterone + 2 reduced [adrenodoxin] + O2 + 2 H(+) = 18-hydroxycorticosterone + 2 oxidized [adrenodoxin] + H2O
Left side:
- corticosterone: CHEBI:16827; formula C21H30O4, charge 0; SMILES C[C@]12C[C@H](O)[C@H]3[C@@H](CCC4=CC(=O)CC[C@@]43C)[C@@H]1CC[C@@H]2C(=O)CO
- O2 [dioxygen]: CHEBI:15379; formula O2, charge 0; SMILES O=O
- 2 x reduced [adrenodoxin]: GENERIC:9998; reactive part [2Fe-2S](1+) (CHEBI:33738)
- 2 x H(+) [hydron]: CHEBI:15378; formula H, charge 1; SMILES [H+]
Right side:
- 18-hydroxycorticosterone: CHEBI:16485; formula C21H30O5, charge 0; SMILES C[C@]12CCC(=O)C=C1CC[C@@H]1[C@@H]2[C@@H](O)C[C@]2(CO)[C@@H](C(=O)CO)CC[C@@H]12
- H2O [water]: CHEBI:15377; formula H2O, charge 0; SMILES O
- 2 x oxidized [adrenodoxin]: GENERIC:9999; reactive part [2Fe-2S](2+) (CHEBI:33737)
Reaction SMILES (left to right): [H][C@@]12CC[C@]([H])(C(=O)CO)[C@@]1(C)C[C@H](O)[C@@]1([H])[C@@]2([H])CCC2=CC(=O)CC[C@@]21C.S1[Fe]S[Fe+]1.S1[Fe]S[Fe+]1.O=O.[H+].[H+]>>[H][C@@]12CC/C3=C/C(=O)CC[C@]3(C)[C@@]1([H])[C@@H](O)C[C@]1(CO)[C@@H](C(=O)CO)CC[C@]12[H].S1[Fe+]S[Fe+]1.S1[Fe+]S[Fe+]1.[H]O[H]
Status: approved, chemically balanced.

Enzymes curated in Swiss-Prot (7 proteins, 7 organisms):
- Homo sapiens (Human): CYP11B2 (P19099; physiological direction left-to-right; experimental; PMID:11856349, PMID:15356073, PMID:1594605, PMID:22446688, PMID:23322723, PMID:9814506, PMID:12530636, PMID:1518866, PMID:1775135)
- Rattus norvegicus (Rat): Cyp11b2 (P30099; physiological direction left-to-right; experimental; PMID:1765101, PMID:1562515, PMID:2350348, PMID:2738055, PMID:8333830)
- Bos taurus (Bovine): CYP11B1 (P15150; physiological direction left-to-right; curator inference; PMID:10491169)
- Mesocricetus auratus (Golden hamster): CYP11B2 (Q64658; physiological direction left-to-right; by similarity)
- Mus musculus (Mouse): Cyp11b2 (P15539; physiological direction left-to-right; by similarity)
- Ovis aries (Sheep): CYP11B1 (P51663; physiological direction left-to-right; by similarity)
- Sus scrofa (Pig): CYP11B1 (Q29552; physiological direction left-to-right; by similarity)

Literature: PMID:11856349, PMID:1594605, PMID:22446688, PMID:9814506, PMID:4381410, PMID:12530636

Enzyme classification: EC 1.14.15.5, corticosterone 18-monooxygenase
Gene Ontology function: GO:0047783 corticosterone 18-monooxygenase activity
Cross-references: MetaCyc RXN66-360; KEGG R03262
Rhea entry RHEA:11872.
